Category: Innate immune
Organism: Homo sapiens
Source: ICELLNET complex, family

Members (42):
1. ANXA2, BGN, C1QA, C3, C3AR1, C4A, C5AR1, CD33, CD93, CR1, CR2, CSPG4, CXCR4, DCN, DEFB4A, FCER2, FCGR2B, FCGR3B, FGA, FGB, FGG, IGHG1, IGLC1, ITGAM, ITGAX, ITGB2, NRP1, PRG4, RNASE2, RNASET2, RPS19, S100A8, S100A9, SFTPA1, SFTPA2, TLR2, TLR4, TLR5, TLR6, TLR8, VCAN, ZG16B